L-histidine biosynthesis in Bdellovibrio bacteriovorus (strain ATCC 15356 / DSM 50701 / NCIMB 9529 / HD100)

Class: Amino-acid biosynthesis

Sub-pathway: L-histidine from 5-phospho-alpha-D-ribose 1-diphosphate
Step 5 of 9: Imidazole glycerol phosphate synthase subunit HisH, gene hisH (Bd1691), UniProt P60597, EC 4.3.2.10, 3.5.1.2
  5-[(5-phospho-1-deoxy-D-ribulos-1-ylimino)methylamino]-1-(5-phospho-beta-D-ribosyl)imidazole-4-carboxamide + L-glutamine = D-erythro-1-(imidazol-4-yl)glycerol 3-phosphate + 5-amino-1-(5-phospho-beta-D-ribosyl)imidazole-4-carboxamide + L-glutamate + H(+) [RHEA:24793]
  L-glutamine + H2O = L-glutamate + NH4(+) [RHEA:15889]
  Location: Cytoplasm
  Function: IGPS catalyzes the conversion of PRFAR and glutamine to IGP, AICAR and glutamate. The HisH subunit catalyzes the hydrolysis of glutamine to glutamate and ammonia as part of the synthesis of IGP and AICAR. The resulting ammonia molecule is channeled to the active site of HisF.
  Evidence for the pathway: by sequence model
Step 7 of 9: Histidinol-phosphate aminotransferase, gene hisC (Bd1061), UniProt P60998, EC 2.6.1.9
  L-histidinol phosphate + 2-oxoglutarate = 3-(imidazol-4-yl)-2-oxopropyl phosphate + L-glutamate [RHEA:23744]
  Cofactors: pyridoxal 5'-phosphate
  Evidence for the pathway: by sequence model
